A KEGG ortholog group

## Functional classification
- KEGG Orthology (KO) > Brite Hierarchies > Protein families: signaling and cellular processes > Cytoskeleton proteins
- Cytoskeleton proteins > Eukaryotic cytoskeleton proteins > Microtubules > Tubulin-binding proteins > Kinesins

Name of this ortholog: kinesin-like protein KIN-14
KEGG ortholog K27887
Symbol: KIN14

## Genes in model organisms
- Arabidopsis thaliana (thale cress): AT1G09170, AT1G18410, AT1G55550, AT1G63640, AT1G72250, AT1G73860, AT2G22610, AT2G47500, AT3G10310, KP1, ATK5, ATK1, ATK2, ATK4, AT5G27550, AT5G27950, AT5G41310, ATK3, ZWI
- Oryza sativa japonica (Japanese rice): 107276454, KIN14C, KIN14A, KIN14D, KIN14E, KIN14F, 4334882, KIN14H, KIN14I, 4338710, KIN14K, KIN14M, KIN14N, KIN14P, KCH1, KIN14R, KIN14O, KIN14B

## Cross-references
- GO: 0003777

## References
- Mitsui H et al. Identification of a gene family (kat) encoding kinesin-like proteins in Arabidopsis thaliana and the characterization of secondary structure of KatA. Mol Gen Genet 238:362-8 (1993) PMID:8492804
- Reddy AS et al. A novel plant calmodulin-binding protein with a kinesin heavy chain motor domain. J Biol Chem 271:7052-60 (1996) PMID:8636137
